A drug group

Name of this drug group: Drisapersen
KEGG drug group DG01887

Members:
  D10114  Drisapersen (USAN)
  D10115  Drisapersen sodium (JAN/USAN)

Comment:
  ATC code: M09AX04
